Target: RAB6A
Organism: Homo sapiens
Identifier: P20340
Protein name: Ras-related protein Rab-6A

Regulation collected from pathway and interaction resources:
1. ATM (Serine-protein kinase ATM) acts on RAB6A [SPIKE; PMID 17525332]
2. KIF1C (Kinesin-like protein KIF1C) activates RAB6A [SIGNOR; PMID 20360680]
3. Binding partners, no direction known: APBA1 [IntAct, Lit-BM-17; PMID 23737971]; BICD1 [HINT, HPRD, Lit-BM-17; PMID 12401177, 12447383, 16473624]; BICD2 [HINT, HPRD, Lit-BM-17; PMID 12447383, 16473624, 23664119, 12401177]; DCTN1 [HINT, HPRD, Lit-BM-17, SPIKE; PMID 12401177, 16473624, 16902405]; ERC1 [HPRD, Lit-BM-17; PMID 11929610]; GCC2 [HINT, IntAct, Lit-BM-17; PMID 18243103]; GDI1 [HINT, HPRD; PMID 33961781, 35271311, 8175798]; KIF20A [HINT, HPRD, Lit-BM-17; PMID 11071909, 16473624, 9438855]; OCRL [HINT, HPRD, IntAct, Lit-BM-17, SPIKE; PMID 16902405, 21378754, 25107275, 33961781, 27173435]; PMM1 [HPRD, HuRI, IntAct, SPIKE; PMID 16189514, 25416956]; RABAC1 [HPRD, SPIKE; PMID 10329441, 16189514]; TMF1 [HPRD, SPIKE; PMID 15128430, 16713569]

Intercellular roles and location: intracellular